SynGO synapse annotation of Kpna1
Organism: Mus musculus
Type: Gene Ontology causal activity model
Rationale: Authors investigate the role of importing alpha 1 using mouse hippocampal cultures that were silenced by using TTX or APV/CNQX. In both cases, nuclear levels of importin alpha 1 were significatively decreased, suggesting the translocation of the protein from the postsynapse to the nucleus in an NMDA receptor activation-dependent manner. They further proved the necessity of NMDA receptor activation by performing a similar experiment in the presence of TTX and simultaneous stimulation with exogenous glutamate, which trigger a similar effect in nuclear levels of importin alpha 1. Moreover, induction of chemical LTP in organotypic slices triggered an enhancement in nuclear levels of importin alpha 1 in the CA1 region of the hippocampus, which suggest that the nuclear import pathway is activated by LTP processes.. Experimental description: From M&M: - Whole sera containing rabbit polyclonal antibodies against mouse importin 1 (mSrp1) and importin 2 (mPendulin) were kind gifts from Marion Waterman, UC Irvine, CA. - Primary cultured hippocampal neurons were prepared from P0-P1 Black 6 mouse or Sprague-Dawley rat pups. Experiments were performed in mouse cultures or organotypic slices.
Gene products: Kpna1

Annotated activities:
1. activity of Kpna1 [cell-based assay, confocal microscopy, immunodetection assay: PMID 15603742]
   part of: postsynapse to nucleus signaling pathway (occurs in glutamatergic synapse (part of hippocampal formation)) [PMID 15603742]